MNXR184916: reaction in the MetaNetX namespace

Reaction: diphosphate + pretenellin A + AMP + ACP = a 6,8-dimethyl-3-oxo-4,6-decadienoyl-[acp] + ATP + L-tyrosine
Not balanced or not checked.
Compounds:
- diphosphate (MNXM11; chebi:33019), HO7P2, charge -3, SMILES [H]OP(=O)([O-])OP(=O)([O-])[O-]
- pretenellin A (MNXM1368247; seedM:cpd34602), C21H24NO4, charge -1, SMILES CCC(C)C=C(C)C=CC(=O)C1=C([O-])C(CC2=CC=C(O)C=C2)NC1=O
- AMP (MNXM728294; chebi:456215), C10H12N5O7P, charge -2, SMILES NC1=NC=NC2=C1N=CN2[C@@H]1O[C@H](COP(=O)([O-])[O-])[C@@H](O)[C@H]1O
- ACP (MNXM740696; seedM:cpd11493)
- a 6,8-dimethyl-3-oxo-4,6-decadienoyl-[acp] (MNXM147857; metacycM:CPD-17125), C26H41N3O10PS*2, charge -1, SMILES [*]N[C@@H](COP(=O)([O-])OCC(C)(C)[C@@H](O)C(=O)NCCC(=O)NCCSC(=O)CC(=O)/C=C/C(C)=C/C(C)CC)C([*])=O
- ATP (MNXM3; chebi:30616), C10H12N5O13P3, charge -4, SMILES NC1=NC=NC2=C1N=CN2[C@@H]1O[C@H](COP(=O)([O-])OP(=O)([O-])OP(=O)([O-])[O-])[C@@H](O)[C@H]1O
- L-tyrosine (MNXM76; chebi:58315), C9H11NO3, charge 0, SMILES [NH3+][C@@H](CC1=CC=C(O)C=C1)C(=O)[O-]

The same reaction in each source database:
- ModelSEED rxn43018: ATP + L-Tyrosine + CPD-17125 = PPi + AMP + 2 H+ + ACP + pretenellin A
